Type: peptide

Targets:
- Cav2.1 [Cacna1a] (channel blocker, antagonist; pIC50 7.5; rat; PMID 10938268)
- Cav2.2 [Cacna1b] (channel blocker, antagonist; pIC50 8.1; rat; PMID 10938268)

Ligand: ω-conotoxin CVIC